Pathway figure: Possible underlying mechanism of AR inhibitors in the treatment of PAH
Paper: Androgen receptor inhibitor ameliorates pulmonary arterial hypertension by enhancing the apoptosis level through suppressing the Notch3/Hes5 pathway. Jiayan Sun, et al. Front Pharmacol. 2025;16(NA). PMC12067419, F8
Possible Homo sapiens genes, matched automatically to the figure's text: AR, HES5, NOTCH3

Caption: Possible underlying mechanism of AR inhibitors in the treatment of PAH. Androgen receptor inhibitors inhibit the Notch3/Hes5 signaling pathway by suppressing androgen receptors within pulmonary artery endothelial cells. Some apoptosis-related molecules are regulated by this pathway, jointly upregulating the apoptosis level of PAECs, thereby resisting pathological changes such as the proliferation of PAECs caused by PAH (created in https://BioRender.com)
